Pathway: GMP biosynthesis
Organism: Shigella sonnei (strain Ss046)

Class: Purine metabolism

Sub-pathway: GMP from XMP (L-Gln route)
Step 1 of 1: GMP synthase [glutamine-hydrolyzing], gene guaA (SSON_2589), UniProt Q3YZ45, EC 6.3.5.2
  XMP + L-glutamine + ATP + H2O = GMP + L-glutamate + AMP + diphosphate + 2 H(+) [RHEA:11680]
  Evidence for the pathway: by sequence model
